# RASA1
Type: protein
Organism: Homo sapiens
Identifier: P20936
Protein name: Ras GTPase-activating protein 1

Curated causal relations that act on it:
- EPHB2 (Ephrin type-B receptor 2) up-regulates RASA1 by binding.
  Evidence (PMID 9233798; Homo sapiens): We have localized an in vitro rasgap-binding site to conserved tyrosine residues y604 and y610 in the juxtamembrane region of ephb2, and demonstrated that substitution of these amino acids abolishes ephrin-b1-induced signalling events in ephb2-expressing ng108-15 cells.
- PDGFRB (Platelet-derived growth factor receptor beta) up-regulates RASA1 by binding.
  Evidence (PMID 11896619; Homo sapiens): The gtpase activating protein (gap) of ras binds only to beta-receptors / we have previously shown that the binding site for gtpase activating protein of ras (rasgap) in the pdgf beta-receptor, tyr771, is phosphorylated to a much lower extent in the heterodimeric configuration of pdgf alpha- and beta-receptors, compared to the pdgf beta-receptor homodimer. / the decreased recruitment of the rasgap to the receptor leads to prolonged activation of the ras/map kinase pathway
- SRC (Proto-oncogene tyrosine-protein kinase Src) down-regulates RASA1 by phosphorylation.
  Evidence (PMID 11389730; Homo sapiens): The phosphorylation of p120-gap by p60c-src inhibited its ability to stimulate the ha-ras-gtpase activity
- hsa-miR-31-5p (microRNA) represses the expression of RASA1 by post transcriptional regulation.
  Evidence (PMID 29605672; Homo sapiens, HaCaT cell): The luciferase reporter assay showed that miR-31 mimics significantly repressed the luciferase activity of the constructs containing Rasa1 3'UTR elements.
- EGFR (Epidermal growth factor receptor) acts, with unknown effect, on RASA1 by phosphorylation at Tyr460 (TVDGKEIyNTIRRKT).
  Evidence (PMID 1850098; Homo sapiens): We conclude that tyr-460 is a site of gap tyrosine phosphorylation by the egf receptor in vitro and likely in vivo. Gap tyr-460 is located immediately c terminal to the second gap sh2 domain, suggesting that its phosphorylation might have a role in regulating protein-protein interactions.